4-(2-chloro-4-methoxy-5-methylphenyl)-N(2-cyclopropyl-1-(3-fluoro-4-methylphenyl)ethyl)-5-methyl-N-(2-propynyl)-1,3-thiazol-2-amine
organism not stated, Comparative Toxicogenomics Database, MeSH C451725

Interactions in context:
- 4-(2-chloro-4-methoxy-5-methylphenyl)-N(2-cyclopropyl-1-(3-fluoro-4-methylphenyl)ethyl)-5-methyl-N-(2-propynyl)-1,3-thiazol-2-amine binds to and results in decreased activity of CRHR1 protein (PMID 21618986, 23294766)
